LRRN4 (leucine rich repeat neuronal 4)
Signalling relations curated in SPIKE. Organism: Homo sapiens.

Interacts with: MDFI (IP) [PMID 16189514, 16713569]